RHEA:76155: 21-hydroxyprogesterone + 2 reduced [adrenodoxin] + O2 + 2 H(+) = 19-hydroxy-11-deoxycorticosterone + 2 oxidized [adrenodoxin] + H2O

Participants:
- 21-hydroxyprogesterone [11-deoxycorticosterone]: CHEBI:16973; formula C21H30O3, charge 0; SMILES C[C@]12CC[C@H]3[C@@H](CCC4=CC(=O)CC[C@@]43C)[C@@H]1CC[C@@H]2C(=O)CO
- O2 [dioxygen]: CHEBI:15379; formula O2, charge 0; SMILES O=O
- 2 x reduced [adrenodoxin]: GENERIC:9998; reactive part [2Fe-2S](1+) (CHEBI:33738)
- 2 x H(+) [hydron]: CHEBI:15378; formula H, charge 1; SMILES [H+]
- 19-hydroxy-11-deoxycorticosterone: CHEBI:195167; formula C21H30O4, charge 0; SMILES C[C@]12CC[C@H]3[C@@H](CCC4=CC(=O)CC[C@@]43CO)[C@@H]1CC[C@@H]2C(=O)CO
- H2O [water]: CHEBI:15377; formula H2O, charge 0; SMILES O
- 2 x oxidized [adrenodoxin]: GENERIC:9999; reactive part [2Fe-2S](2+) (CHEBI:33737)
Reaction SMILES (left to right): [H][C@@]12CCC3=CC(=O)CC[C@]3(C)[C@@]1([H])CC[C@@]1(C)[C@@]2([H])CC[C@]1([H])C(=O)CO.S1[Fe]S[Fe+]1.S1[Fe]S[Fe+]1.O=O.[H+].[H+]>>[H][C@@]12CC/C3=C/C(=O)CC[C@]3(CO)[C@@]1([H])CC[C@]1(C)[C@@H](C(=O)CO)CC[C@@]21[H].S1[Fe+]S[Fe+]1.S1[Fe+]S[Fe+]1.[H]O[H]
Status: approved, chemically balanced.

Enzymes curated in Swiss-Prot (8 proteins, 7 organisms):
- Rattus norvegicus (Rat): Cyp11b1, Cytochrome P450 11B1, mitochondrial (P15393; physiological direction left-to-right; experimental; PMID:1562515, PMID:1765101); Cyp11b3, Cytochrome P450 11B3, mitochondrial (P30100; physiological direction left-to-right; experimental; PMID:8674838)
- Bos taurus (Bovine): CYP11B1, Cytochrome P450 11B1, mitochondrial (P15150; physiological direction left-to-right; curator inference; PMID:3821110)
- Cavia porcellus (Guinea pig): CYP11B1, Cytochrome P450 11B1, mitochondrial (Q64408; physiological direction left-to-right; by similarity)
- Mesocricetus auratus (Golden hamster): CYP11B1, Cytochrome P450 11B1, mitochondrial (P97720; physiological direction left-to-right; by similarity)
- Ovis aries (Sheep): CYP11B1, Cytochrome P450 11B1, mitochondrial (P51663; physiological direction left-to-right; by similarity)
- Papio hamadryas ursinus (Chacma baboon): CYP11B1, Cytochrome P450 11B1, mitochondrial (Q29527; physiological direction left-to-right; by similarity)
- Sus scrofa (Pig): CYP11B1, Cytochrome P450 11B1, mitochondrial (Q29552; physiological direction left-to-right; by similarity)

Literature: PMID:1765101, PMID:8674838, PMID:3821110, PMID:1562515
